1-(3,4-Dihydroxyphenyl)-5-hydroxy-3-decanone (cpd17845) in ModelSEED biochemistry

formula C16H24O4, charge 0; SMILES CCCCC[C@H](O)CC(=O)CCc1ccc(O)c(O)c1; InChIKey QYRSUDCXGPMNSS-ZDUSSCGKSA-N

KEGG C17748; MetaCyc CPD-13495

Formed in:
- 4 H+ + 1-(3,4-Dihydroxyphenyl)-1-decene-3,5-dione <=> 1-(3,4-Dihydroxyphenyl)-5-hydroxy-3-decanone (rxn15795)
- 5-Hydroxy-1-(4-hydroxyphenyl)-3-decanone => 1-(3,4-Dihydroxyphenyl)-5-hydroxy-3-decanone (rxn15798)
Consumed in:
- S-Adenosyl-L-methionine + 1-(3,4-Dihydroxyphenyl)-5-hydroxy-3-decanone <=> S-Adenosyl-homocysteine + H+ + [6]-Gingerol (rxn14199, EC 2.1.1.-)